A KEGG ortholog group

[Pathways]
  Plant hormone signal transduction (map04075)

[Functional classification]
  KEGG Orthology (KO) > Brite Hierarchies > Protein families: genetic information processing > Transcription factors
  Transcription factors > Eukaryotic type > Basic leucine zipper (bZIP) > Plant bZIP factors

This ortholog is ABA responsive element binding factor.
KEGG ortholog K14432
Symbol: ABF

[Genes in model organisms]
  Arabidopsis thaliana (thale cress): GBF4, ABF2, ABF1, BZIP27, ABI5, EEL, ABF4, DPBF2, AREB3, ABF3, FD, AT5G42910, AT5G44080
  Oryza sativa japonica (Japanese rice): 107277499, 4325061, 4325078, 4327590, ABF2, 4338907, 4339158, 4340462, 4344334, aba1, 4347257, 9271661

[References]
  Choi H et al. ABFs, a family of ABA-responsive element binding factors. J Biol Chem 275:1723-30 (2000) doi:10.1074/jbc.275.3.1723
  Amir Hossain M et al. The bZIP transcription factor OsABF1 is an ABA responsive element binding factor that enhances abiotic stress signaling in rice. Plant Mol Biol 72:557-66 (2010) doi:10.1007/s11103-009-9592-9
